# FOXS1
Organism: Homo sapiens
Identifier: O43638
Protein name: Forkhead box protein S1

Regulation collected from pathway and interaction resources:
Binding partners, no direction known: RBPMS [HPRD, SPIKE; PMID 16189514, 16713569]

Intercellular roles and location: intracellular